Pathway figure: Neutrophils promote tumour growth through direct and indirect mechanisms
Paper: Neutrophils diminish T-cell immunity to foster gastric cancer progression: the role of GM-CSF/PD-L1/PD-1 signalling pathway. Xu Zhang, et al. Gut. 2017 Nov;66(11):1878-1880. PMC5739856, F1
Candidate Homo sapiens genes, from OCR of the figure and alias matching: ARG1, CD4, CCL17
Candidate Mus musculus genes, from OCR of the figure and alias matching: Cd4, Ccl17, Il1

Caption: Neutrophils promote tumour growth through direct and indirect mechanisms. Neutrophils can secret proteinases and inflammatory factors that directly promote the proliferation of tumour cells, such as neutrophil elastase (NE), prostaglandin E2 (PGE2) and interleukin-1 β (IL-1β). Neutrophils can also suppress T-cell immunity to promote tumour growth. Neutrophils inhibit antitumour T-cell responses through cell contact-dependent and independent mechanisms. Neutrophils have previously been shown to produce inducible nitric oxide synthase (iNOS) and arginase 1 (ARG1) to inhibit T-cell function. Neutrophils have also been reported to recruit regulatory T cells (Treg) by releasing chemokine C-C motif ligand 17 (CCL17). Wang et al demonstrated that tumour-derived granulocyte-monocyte colony-stimulating factor (GM-CSF) induced the expression of programmed death-ligand 1 (PD-L1) on neutrophils, which in turn diminished T-cell immunity via its interaction with PD-1 on T cells, ultimately leading to increased tumour growth.
